FXYD2 (Homo sapiens): relations recorded in PathBank
These relations were computed from reaction records, so a cited paper may support only one of the underlying steps.

FXYD2 catalyses a step that follows the step catalysed by SLC5A5 [PMID 2430951, 2477373, 2559024, 2838329, 8798450, 8806637 and 9 more].
FXYD2 catalyses a step that precedes the step catalysed by SLC6A2 [PMID 2008212, 2430951, 2477373, 2559024, 2838329, 8798450 and 10 more]; SLC6A3 [PMID 2430951, 2477373, 2559024, 2838329, 8798450, 8918259 and 10 more]; SLC6A4 [PMID 2430951, 2477373, 2559024, 2838329, 7681602, 8798450 and 10 more].